Type: protein family
Organism: Homo sapiens

Targets:
[this protein family] up-regulates Apoptosis (phenotype) (indirect). PMID 18931691
[this protein family] up-regulates BAX (indirect). PMID 15071501
[this protein family] up-regulates the activity of AP1 (complex) by binding. PMID 24315690
[this protein family] up-regulates ATF2 by phosphorylation at Thr69, Thr71. PMID 15916964
[this protein family] up-regulates the activity of BCL2 by phosphorylation at Ser70. PMID 11323415
[this protein family] up-regulates BCL2L11 by phosphorylation at Ser104, Thr116, Ser118. PMID 12591950
[this protein family] up-regulates FOXO (protein family) by phosphorylation at Thr227, Thr451, Thr455, Ser230. PMID 20959475
[this protein family] up-regulates FOXO4 by phosphorylation at Ser230, Thr455, Thr451, Thr227. PMID 20959475
[this protein family] up-regulates HNRNPK by phosphorylation at Ser216, Ser353. PMID 11259409
[this protein family] up-regulates the activity of JUN by phosphorylation at Ser63, Ser73. PMID 21561061, PMID 9405416, PMID 17158707, PMID 12040039
[this protein family] up-regulates the activity of KIF5C by phosphorylation at Ser176. PMID 27013971
[this protein family] up-regulates MAPK8IP3 by phosphorylation. PMID 15767678
[this protein family] up-regulates the activity of SMAD3 by phosphorylation. PMID 10601313
[this protein family] up-regulates TP53 by phosphorylation. PMID 14699954
[this protein family] up-regulates the activity of YAP1 by phosphorylation at Ser138, Ser400, Thr154, Ser367, Thr119. PMID 21364637
[this protein family] down-regulates the activity of ATN1 by phosphorylation. PMID 12812981
[this protein family] down-regulates BCL2L1 by phosphorylation at Ser62, Thr47, Thr115. PMID 12633850, PMID 10617621
[this protein family] down-regulates CDC25C by phosphorylation. PMID 20220133
[this protein family] down-regulates CTNNB1 by phosphorylation at Ser37, Thr41. PMID 20419129, PMID 19667122
[this protein family] destabilizes IRS1 by phosphorylation at Ser312. PMID 12510059
[this protein family] down-regulates PPM1J by phosphorylation. PMID 18553930
[this protein family] down-regulates SFN by phosphorylation. PMID 15071501
[this protein family] down-regulates STMN1 by phosphorylation. PMID 20630875
[this protein family] down-regulates YWHAZ by phosphorylation. PMID 15071501
[this protein family] increases the expression of ANXA3 by transcriptional regulation (indirect). PMID 26095609

Regulator: JNK
Identifier: SIGNOR-PF15
Members: MAPK8, MAPK9, MAPK10